Reaction: UMP + N,N'-Diacetyl-alpha-D-bacillosaminyldiphospho-tritrans,heptacis-undecaprenol = tritrans,heptacis-Undecaprenyl phosphate + UDP-N,N'-diacetylbacillosamine
Mass and charge balanced.

The same reaction in each source database:
- KEGG: UDP-N,N'-diacetylbacillosamine + tritrans,heptacis-Undecaprenyl phosphate <=> UMP + N,N'-Diacetyl-alpha-D-bacillosaminyldiphospho-tritrans,heptacis-undecaprenol

Names: UDP-N,N'-diacetylbacillosamine:tritrans,heptacis-undecaprenyl-phosphate N,N'-diacetylbacillosamine transferase; undecaprenyl phosphate N,N'-diacetylbacillosamine 1-phosphate transferase
EC numbers: 2.7.8.36 (undecaprenyl phosphate N,N'-diacetylbacillosamine 1-phosphate transferase)
Source identifiers: KEGG R10184
MetaNetX MNXR196311
